# Pyroglutamylated RFamide peptide receptor (gene QRFPR, UniProt Q96P65, HMDBP07961, locus 4q27); also called AQ27, G-protein coupled receptor 103, Orexigenic neuropeptide QRFP receptor, SP9155

Organism: Homo sapiens
Location: Cell membrane; Multi-pass membrane protein
General function: Involved in G-protein coupled receptor protein signaling pathway
Specific function: Receptor for the orexigenic neuropeptide QRFP. The activity of this receptor is mediated by G proteins that modulate adenylate cyclase activity and intracellular calcium levels
Domains: 7tm_1 (PF00001)

## Associated metabolites
Calcium

## Gene Ontology
Component: cell part; integral to membrane; intrinsic to membrane; membrane part
Function: neuropeptide y receptor activity; neuropeptide receptor activity; peptide receptor activity, g-protein coupled; peptide receptor activity; molecular transducer activity; signal transducer activity; receptor activity
Process: signaling pathway; cell surface receptor linked signaling pathway; g-protein coupled receptor protein signaling pathway; signaling

## References
PMID 11574155, PMID 12714592, PMID 12960173